Organism: Mus musculus
Source: MitoCarta3.0 (Rath et al. 2021, PMID:33174596)

Members (3):
- Ckmt1: (inner membrane)
- Ckmt2: (inner membrane)
- Gatm (glycine amidinotransferase (L-arginine:glycine amidinotransferase)): (matrix)

Mitochondrial pathway: Creatine metabolism
Parent terms: is a Nucleotide metabolism
